PCSK9 (Homo sapiens): relations recorded in PhosphoSitePlus

PCSK9 has its phosphorylation controlled by FAM20C [PMID 18498363, 23312004, 24275569, 24808179, 31553664].
PCSK9 has its state changed by FAM20C [PMID 18498363, 22582013, 23312004, 24275569, 24808179, 25789606 and 2 more].